Olfr214 (MGI:MGI:3030048)
Organism: Mus musculus
Type: Gene Ontology causal activity model

Annotated activities:
- Or6d14 acts causally upstream of or within sensory perception of smell [sequence alignment: PMID 14611657]
- Or6d14 acts causally upstream of or within G protein-coupled receptor signaling pathway [sequence alignment: PMID 14611657]
- Or6d14 has olfactory receptor activity [sequence alignment: PMID 14611657]
Other statements:
- Or6d14 (located in membrane) [sequence alignment: PMID 14611657]